LILRP1 (Homo sapiens): relations recorded in Comparative Toxicogenomics Database

LILRP1 is affected by S-(1,2-dichlorovinyl)-L-cysteine [PMID 35811015]; lipopolysaccharide [PMID 35811015].